Regulated entity: HIF3A
Type: protein
Organism: Homo sapiens
Identifier: Q9Y2N7
Protein name: Hypoxia-inducible factor 3-alpha

Curated causal relations that act on it:
1. PINK1 (Serine/threonine-protein kinase PINK1, mitochondrial) down-regulates the activity of HIF3A by phosphorylation at Thr12 (LQRARSTtELRKEKS).
  Evidence (PMID 27551449; Homo sapiens, SH-SY5Y cell; Parkinson): Here we show that IPAS is a key molecule involved in neuronal cell death in Parkinson's disease (PD). IPAS was ubiquitinated by Parkin for proteasomal degradation following carbonyl cyanide m-chlorophenyl hydrazone treatment. Phosphorylation of IPAS at Thr12 by PTEN-induced putative kinase 1 (PINK1) was required for ubiquitination to occur.
2. PRKN (E3 ubiquitin-protein ligase parkin) destabilizes HIF3A by ubiquitination.
  Evidence (PMID 27551449; Homo sapiens, SH-SY5Y cell; Parkinson): Here we show that IPAS is a key molecule involved in neuronal cell death in Parkinson's disease (PD). IPAS was ubiquitinated by Parkin for proteasomal degradation following carbonyl cyanide m-chlorophenyl hydrazone treatment. Phosphorylation of IPAS at Thr12 by PTEN-induced putative kinase 1 (PINK1) was required for ubiquitination to occur.